Target: ACTR5
Organism: Homo sapiens
Identifier: Q9H9F9
Protein name: Actin-related protein 5

Regulation collected from pathway and interaction resources:
YY1 (Transcriptional repressor protein YY1) induces transcription of ACTR5 [DoRothEA-A, HOCOMOCO, JASPAR, ORegAnno, DoRothEA confidence A; PMID 22951020]
Transcription factors without a cited paper, each regulates transcription of ACTR5: E2F4 [ARACNe-GTEx, PAZAR, RegNetwork, TRED, DoRothEA confidence A]
Binding partners, no direction known: ACTR8 [BioGRID, HINT, IntAct; PMID 18163988, 16230350, 26496610]; INO80 [HINT, IntAct; PMID 19014934, 20855601, 26496610, 33961781, 35271311]; INO80C [HINT, IntAct; PMID 26496610, 33961781, 35271311]

Intercellular roles and location: intracellular